# Ion-binding
Organism: Homo sapiens
Source: Wang, function

Members (24):
1. ADAM10, ADAM17, BIRC7, CALM1, CALM2, CALM3, DNAJA2, FHL1, FHL2, GTF3A, HIVEP3, HSPG2, NDUFS1, PDCD6, PLAGL1, PLCE1, PLCG2, PRKCSH, RASGRP2, RCHY1, REPS2, XAF1, ZPR1, ZYX